FAR2 (Homo sapiens): relations recorded in Comparative Toxicogenomics Database
Gene-to-gene relations here were derived automatically, often by joining two papers through a shared chemical. They need not mean that one gene acts on the other.

FAR2 has its expression controlled by INS [PMID 28628672]; NOG [PMID 27188386].
FAR2 is affected by (-)-epigallocatechin 3-gallate [PMID 22079256]; 2,3,7,8-tetrachlorodibenzodioxine [PMID 21998131]; 2-palmitoylglycerol [PMID 37199045]; 3-isobutyl-1-methyl-7H-xanthine [PMID 28628672]; 4,4'-sulfonyldiphenol [PMID 34186270]; Aflatoxin B2 alpha [PMID 30157460]; CGP 52608 [PMID 28238834]; Copper [PMID 20971185]; N(alpha)-methyl-L-tryptophan [PMID 31054353]; Rosiglitazone [PMID 16982809]; S-(1,2-dichlorovinyl)-L-cysteine [PMID 35811015]; aflatoxin B1 [PMID 30157460]; all-trans-retinoic acid [PMID 21934132, 23724009, 33167477]; arsenite(3-) [PMID 23974009]; belinostat [PMID 27188386]; benzo[a]pyrene [PMID 20064835, 27901495]; bisphenol A [PMID 28628672]; calcitriol [PMID 21592394]; chromium(6+) [PMID 30690063]; cisplatin [PMID 19561079, 27594783]; cobalt dichloride [PMID 19320972]; dexamethasone [PMID 28628672]; dorsomorphin [PMID 27188386]; entinostat [PMID 26272509, 27188386]; ethyl methanesulfonate [PMID 23649840].
FAR2 is affected by formaldehyde [PMID 23649840]; indometacin [PMID 28628672]; isotretinoin [PMID 20436886]; levonorgestrel [PMID 19074003]; lipopolysaccharide [PMID 35811015]; methyl methanesulfonate [PMID 23649840]; methylmercury chloride [PMID 23179753]; methylparaben [PMID 31745603]; nickel atom [PMID 24768652]; potassium chromate [PMID 22079256, 22714537]; silicon dioxide [PMID 25895662]; testosterone [PMID 21592394]; testosterone undecanoate [PMID 19074003]; triclosan [PMID 30510588]; valproic acid [PMID 23179753, 24383497, 25979313, 26272509, 27188386].
FAR2 is in a complex with RORA.